Pathway figure: MAPK signaling in mediating Mos mRNA polyadenylation
Paper: The Mitogen-Activated Protein Kinase Signaling Pathway Stimulates Mos mRNA Cytoplasmic Polyadenylation during Xenopus Oocyte Maturation. Emily L. Howard, et al. Mol Cell Biol. 1999 Mar;19(3):1990-1999. PMC83992, F8
Automatic matches of the figure's words to Homo sapiens gene names (unchecked): MAPK14, MAPK1, MAPK3, MAPK8, MAPK11, MAPK9, MAPK10, MAPK13, MAPK12, MAP2K1, MAP2K2, MOS, MSLN

Caption: Model to illustrate the role of MAPK signaling in mediating Mos mRNA polyadenylation. Progesterone stimulation of immature oocytes induces Mos mRNA polyadenylation. The initial progesterone-stimulated signaling mechanism that “triggers” Mos mRNA polyadenylation remains to be determined. Mos mRNA translation would then result in MEK and MAPK activation. We propose that activation of MAPK signaling stimulates Mos mRNA polyadenylation, resulting in positive feedback (bold arrow) while independently inducing MPF activation. Since MPF is not able to stimulate Mos mRNA polyadenylation in the absence of MAPK signaling, we have positioned MPF outside the MAPK-Mos mRNA polyadenylation feedback loop. MPF may functionally synergize with the feedback loop by acting to stabilize newly synthesized Mos protein () (dashed line), although this requirement can be overcome under conditions of robust MAPK activation (Fig. ). MPF in turn, can induce the polyadenylation of additional maternal mRNAs (), including cyclin B1.
